Possible Homo sapiens genes, matched automatically to the figure's text: IGF1, INS, CAV1, BAG3, FITM2, SRC, AMBRA1, MTOR, IRF3

Caption: IFITM proteins are involved in various cellular processes with direct and indirect impacts on immunity. Virus restriction; In the event of successful virus invasion, nucleic acid sensors including RIG-I and MDA5 are triggered and IRF transcription factors are activated to induce the production of type-I interferons, which, in turn, initiate transcription of IFITM genes and other interferon-stimulated genes. IFITM proteins restrict the cytosolic access of virions undergoing endocytosis, possibly via inhibition of virus-cell fusion and destruction in an endolysosomal pathway. Cytokine regulation; IFITM3 is a negative regulator of the interferon response because it accelerates the turnover of IRF3 in autophagosomes. It also suppresses the production of IL-6, a pro-inflammatory cytokine which, itself, can also induce the expression of IFITM genes. IFITM2, in contrast, promotes the upregulation of IL-6 by acting as a cell surface receptor for secreted BAG3. As BAG3 is also a well-characterized chaperone for selective autophagy, it will be of interest to determine if IFITM2 also participates with BAG3 in autophagy-related processes. Cell migration and invasion; IFITM3 is a central component of a multi-protein interaction involving Src, FAK, and Ambra1, which is important for regulating cell adhesion and movement. IFITM3 assists in the subcellular trafficking of Src between focal adhesion points and autophagosomes. Cell growth, proliferation, and cell cycle regulation; Interferon signaling is known to negatively regulate cell division and growth via STAT signaling, with IFITM proteins serving as downstream effectors. IFITM1 interacts with caveolin-1 (CAV-1) to inhibit ERK/MAPK signaling, a pathway which stimulates cell proliferation when active. IFITM1 also stabilizes p53, a tumor suppressor with anti-proliferative functions
Paper: More than meets the I: the diverse antiviral and cellular functions of interferon-induced transmembrane proteins. Guoli Shi, et al. Retrovirology. 2017;14:53. PMC5697417, F2
Pathway figure: IFITM proteins are involved in various cellular processes with direct and indirect impacts on immunity
